MNXR174945: oligopeptide-transporting ATPase

Reaction: H(+) (MNXM1) [side 1] + ADP (MNXM40333) [side 1] + glycyl-L-proline (MNXM727167) [side 1] + phosphate (MNXM9) [side 1] = ATP (MNXM3) [side 1] + glycyl-L-proline (MNXM727167) [side 2] + H2O (WATER) [side 1]
Mass and charge balanced. Transport between compartments.
Compounds:
- H(+) (MNXM1; mnx:PROTON), H, charge 1, SMILES [H+]
- ADP (MNXM40333; chebi:456216), C10H12N5O10P2, charge -3, SMILES NC1=NC=NC2=C1N=CN2[C@@H]1O[C@H](COP(=O)([O-])OP(=O)([O-])[O-])[C@@H](O)[C@H]1O
- glycyl-L-proline (MNXM727167; chebi:73779), C7H12N2O3, charge 0, SMILES [NH3+]CC(=O)N1CCC[C@H]1C(=O)[O-]
- phosphate (MNXM9; chebi:43474), HO4P, charge -2, SMILES [H]OP(=O)([O-])[O-]
- ATP (MNXM3; chebi:30616), C10H12N5O13P3, charge -4, SMILES NC1=NC=NC2=C1N=CN2[C@@H]1O[C@H](COP(=O)([O-])OP(=O)([O-])OP(=O)([O-])[O-])[C@@H](O)[C@H]1O
- H2O (WATER; mnx:WATER), H2O, charge 0, SMILES [H]O[H]
EC numbers: 3.6.3.23 (Transferred entry: 7.4.2.6)

The same reaction in each source database:
- ModelSEED rxn18632 (oligopeptide-transporting ATPase; 3.6.3.23-RXN.ce.metaexp.CPD-10814_CPD-10814; ATP phosphohydrolase (oligopeptide-importing); oligopeptide permease): H2O [inside] + ATP [inside] + gly-pro [outside] = ADP [inside] + Phosphate [inside] + H+ [inside] + gly-pro [inside]
- VMH GLYPROabc: Water [cytosol] + ATP [cytosol] + Glycylproline [extracellular] => h [cytosol] + ADP [cytosol] + hydrogenphosphate [cytosol] + Glycylproline [cytosol]
- VMH GLYPROabcpp: Water [cytosol] + ATP [cytosol] + Glycylproline [periplasm] => h [cytosol] + ADP [cytosol] + hydrogenphosphate [cytosol] + Glycylproline [cytosol]
